Kinetic measurements of one enzymatic reaction
Plasmodium falciparum: subtilisin (EC 3.4.21.62).
  forward direction; rate law Michaelis-Menten; recombinant; pH 8.2, 37 °C; Km(Ac-LVSAENIDIS) 0.000769 ± 0.000184 M, Vmax 6.806e-08 ± 6.111e-09 M s^-1

Reaction: H2O + Ac-LVSAENIDIS <-> Ac-LVSAE + NH2-NIDIS-OH (SABIO-RK)